An enzyme

This enzyme is Transferred to 1.14.15.30.
EC 1.14.13.142
Class: Oxidoreductases > Acting on paired donors, with incorporation or reduction of molecular oxygen > With NADH or NADPH as one donor, and incorporation of one atom of oxygen into the other donor

[Comment]
  Transferred entry: 3-ketosteroid 9alpha-monooxygenase. Now EC 1.14.15.30, 3-ketosteroid 9alpha-monooxygenase

[History]
  EC 1.14.13.142 created 2012, deleted 2018
